EEF1D
Organism: Homo sapiens
Identifier: P29692
Protein name: Elongation factor 1-delta

Regulation collected from pathway and interaction resources:
1. CDK1 (Cyclin-dependent kinase 1) activates EEF1D [HPRD, HPRD-phos, PhosphoPoint, PhosphoSite, REACH, SIGNOR, SPIKE, Wang, iPTMnet, phosphoELM; PMID 12551973, 17287340, 17924679, 18212344, 18452278, 18669648, 18691976, 18767875, 19413330, 19415658, 19651622, 19664995, 19691289, 20068230, 20068231, 20166139, 8051108, 17081983, 33521052, 16189514]
2. CSNK2A1 (Casein kinase II subunit alpha) acts on EEF1D [HPRD, PhosphoPoint, PhosphoSite, SIGNOR, iPTMnet, phosphoELM; PMID 10094407, 16097034, 21936567]
3. RIPK3 (Receptor-interacting serine/threonine-protein kinase 3) acts on EEF1D [PhosphoPoint, SPIKE; PMID 14743216, 17145710]
4. ATM (Serine-protein kinase ATM) acts on EEF1D [SPIKE; PMID 17525332]
5. PRKCA (Protein kinase C alpha type) acts on EEF1D [HPRD, PhosphoPoint; PMID 2061327]
6. RPS6KA1 (Ribosomal protein S6 kinase alpha-1) acts on EEF1D [HPRD, PhosphoPoint; PMID 9353277]
7. Signalling regulators without a cited paper, each activates EEF1D: OXSR1, PDPK1, PRKAA2, STK16 [PhosphoNetworks, Wang]
8. Phosphorylation at Ser133 by CDK1 [HPRD, KEA, PhosphoSite, REACH, SIGNOR; PMID 12551973, 17287340, 17924679, 18212344, 18452278, 18669648, 18691976, 18767875, 19413330, 19415658, 19651622, 19664995, 19691289, 20068230, 20068231, 20166139, 17081983]
9. Phosphorylation at Ser162 by CSNK2A1 [PhosphoSite, SIGNOR; PMID 21936567]
10. Phosphorylation at Ser499 by CDK1 [HPRD, KEA, PhosphoSite, phosphoELM; PMID 12551973, 17287340, 17924679, 18212344, 18452278, 18669648, 18691976, 18767875, 19413330, 19415658, 19651622, 19664995, 19691289, 20068230, 20068231, 20166139, 17081983]
11. Phosphorylation at Ser528 by CSNK2A1 [HPRD, PhosphoSite, phosphoELM]
12. Binding partners, no direction known: ABTB1 [HINT, HuRI, IntAct; PMID 33961781, 32296183]; ASCC2 [HPRD, SPIKE; PMID 16169070]; CD48 [HPRD, SPIKE; PMID 16169070]; CRMP1 [HPRD, SPIKE; PMID 16169070]; EEF1A2 [HINT, IntAct, SPIKE; PMID 17353931, 33961781, 17145710]; ERP27 [HINT, IntAct; PMID 33961781, 25416956, 31515488]; FRA10AC1 [HPRD, SPIKE; PMID 16169070]; GARS1 [HPRD, Lit-BM-17; PMID 11829477]; KTN1 [HINT, HPRD, Lit-BM-17; PMID 12773547, 33961781]; SIAH1 [HINT, IntAct, Lit-BM-17; PMID 21633900, 21988832, 25416956]; VARS1 [HPRD, SPIKE; PMID 8294461, 16189514]

Intercellular roles and location: intracellular